Glycolysis / Gluconeogenesis in an unnamed organism
Subsystem of iKS1317 (BioModels BIOMD0000001087), a genome-scale metabolic model of an unnamed organism. It holds 21 reactions and 44 genes.
The model assigns no subsystems; reactions are grouped by the KEGG pathway of their KEGG reaction, so a group may be only a fragment of its pathway.

reaction | equation | compartment | EC | gene rule | PMID
PEPCK: phosphoenolpyruvate carboxykinase (GTP) | GTP + Oxaloacetate => CO2 + GDP + Phosphoenolpyruvate | cytoplasm | 4.1.1.32 | 2SCK36.02 | -
ENO: enolase | D-Glycerate 2-phosphate <=> H2O + Phosphoenolpyruvate | cytoplasm | 4.2.1.11 | eno or eno | -
PYK: pyruvate kinase | ADP + H+ + Phosphoenolpyruvate => ATP + Pyruvate | cytoplasm | 2.7.1.40 | SCO2014 or SCO5423 | -
ITPOCL: ITP:oxaloacetate carboxy-lyase (adding ITP; phosphoenolpyruvate-forming) | ITP + Oxaloacetate <=> CO2 + IDP + Phosphoenolpyruvate | cytoplasm | 4.1.1.32 | 2SCK36.02 | -
PGM: phosphoglycerate mutase | D-Glycerate 2-phosphate <=> 3-Phospho-D-glycerate | cytoplasm | 5.4.2.11, 5.4.2.12 | SCO2576 or gpmA or SC1A2.27c. | -
PGK: phosphoglycerate kinase | 3-Phospho-D-glycerate + ATP <=> 3-Phospho-D-glyceroyl phosphate + ADP | cytoplasm | 2.7.2.3 | pgk | -
GAPD: glyceraldehyde-3-phosphate dehydrogenase | Glyceraldehyde 3-phosphate + NAD+ + Phosphate <=> 3-Phospho-D-glyceroyl phosphate + H+ + NADH | cytoplasm | 1.2.1.12 | SCO1947 or SCO7040 or SCO7511 | -
ALCD2x: alcohol dehydrogenase (ethanol) | Ethanol + NAD+ <=> Acetaldehyde + H+ + NADH | cytoplasm | 1.1.1.1 | SCJ12.11c or SCO0259 or 2SC7G11.24 or SC9H11.16c. or SCO1705 | -
ALDD2x: aldehyde dehydrogenase (acetaldehyde, NAD) | Acetaldehyde + H2O + NAD+ => Acetate + 2 H+ + NADH | cytoplasm | 1.2.1.3 | SCO1174 or SCI30A.27c or SCE9.27c or SCK13.05c or SC5H4.03 | -
ACS: acetyl-CoA synthetase | Acetate + ATP + CoA => Acetyl-CoA + AMP + Diphosphate | cytoplasm | 6.2.1.1 | SCO3563 or SC2G5.16 | -
ACON6LAT: acetyl-CoA:enzyme N6-(dihydrolipoyl)lysine S-acetyltransferase | Enzyme N6-(dihydrolipoyl)lysine + Acetyl-CoA + H+ <=> S-Acetyldihydrolipoamide + CoA | cytoplasm | 2.3.1.12 | SCO3815 or SCO3829 | -
ALCD2y: alcohol dehydrogenase (ethanol, NADP) | Ethanol + NADP+ <=> Acetaldehyde + H+ + NADPH | cytoplasm | 1.1.1.71 | 2SCK31.05 or SCD95A.04 | -
GLUKB: glucokinase-bglc | ATP + beta-D-glucose => ADP + beta-D-glucose-6-phosphate + H+ | cytoplasm | 2.7.1.2 | SCO0063 or SCG22.23c or SCO2126 or SCD95A.18c or SCO6110 or SCAH10.25 | -
G6PI: alpha-D-Glucose 6-phosphate ketol-isomerase | alpha-D-Glucose 6-phosphate <=> beta-D-glucose-6-phosphate | cytoplasm | 5.3.1.9 | pgi or pgi | -
PPCK: Phosphoenolpyruvate carboxykinase (ATP) | ATP + Oxaloacetate => ADP + CO2 + Phosphoenolpyruvate | cytoplasm | 4.1.1.49 | - | -
S6PGB: 6-phospho-beta-glucosidase | H2O + Salicin 6-phosphate => 2-(Hydroxymethyl)phenol + beta-D-glucose-6-phosphate | cytoplasm | 3.2.1.86 | SC6D10.04 or SC5A7.20 | -
EN6LNOR: enzyme N6-(dihydrolipoyl)lysine:NAD+ oxidoreductase | Enzyme N6-(dihydrolipoyl)lysine + NAD+ <=> Enzyme N6-(lipoyl)lysine + NADH | cytoplasm | 1.8.1.4 | SCM1.17c or SCO2180 or SCK13.11 | -
FBA_1: beta-D-fructose-1,6-bisphosphate D-glyceraldehyde-3-phosphate-lyase (glycerone-phosphate-forming) | beta-D-Fructose 1,6-bisphosphate <=> Dihydroxyacetone phosphate + Glyceraldehyde 3-phosphate | cytoplasm | 4.1.2.13 | SCO3649 or agaY | -
TPI: triose-phosphate isomerase | Dihydroxyacetone phosphate <=> Glyceraldehyde 3-phosphate | cytoplasm | 5.3.1.1 | SCF55.02c or tpiA | -
BFBP: beta-D-Fructose 1,6-bisphosphate 1-phosphohydrolase | beta-D-Fructose 1,6-bisphosphate + H2O <=> beta-D-Fructose 6-phosphate + Phosphate | cytoplasm | 3.1.3.11 | glpX | -
PGIA: alpha-D-Glucose 6-phosphate ketol-isomerase | alpha-D-Glucose 6-phosphate <=> beta-D-Fructose 6-phosphate | cytoplasm | 5.3.1.9 | pgi or pgi | -